Type: protein
Organism: Severe acute respiratory syndrome-related coronavirus

Targets:
[this protein] ([this protein], Severe acute respiratory syndrome-related coronavirus) down-regulates the activity of IRF3 by binding. PMID 17761676
[this protein] ([this protein], Severe acute respiratory syndrome-related coronavirus) down-regulates the activity of STING1 by binding. PMID 22312431
[this protein] ([this protein], Severe acute respiratory syndrome-related coronavirus) down-regulates the activity of IRF3 by deubiquitination. PMID 25481026
[this protein] ([this protein], Severe acute respiratory syndrome-related coronavirus) down-regulates the activity of TRAF3 by deubiquitination. PMID 31226023
[this protein] ([this protein], Severe acute respiratory syndrome-related coronavirus) down-regulates the activity of TRAF6 by deubiquitination. PMID 31226023

Regulator: Papain-like proteinase
Identifier: P0C6X7-PRO_0000037311
Protein name: Replicase polyprotein 1ab